Pathway: (R)-pantothenate biosynthesis
Organism: Prochlorococcus marinus (strain NATL2A)

Class: Cofactor biosynthesis

Sub-pathway: (R)-pantoate from 3-methyl-2-oxobutanoate
Step 1 of 2: 3-methyl-2-oxobutanoate hydroxymethyltransferase, gene panB (PMN2A_0876), UniProt Q46JG1, EC 2.1.2.11
  (6R)-5,10-methylene-5,6,7,8-tetrahydrofolate + 3-methyl-2-oxobutanoate + H2O = 2-dehydropantoate + (6S)-5,6,7,8-tetrahydrofolate [RHEA:11824]
  Cofactors: Mg(2+)
  Location: Cytoplasm
  Function: Catalyzes the reversible reaction in which hydroxymethyl group from 5,10-methylenetetrahydrofolate is transferred onto alpha-ketoisovalerate to form ketopantoate.
  Evidence for the pathway: by sequence model

Sub-pathway: (R)-pantothenate from (R)-pantoate and beta-alanine
Step 1 of 1: Bifunctional pantoate ligase/cytidylate kinase, gene panC/cmk (PMN2A_1165), UniProt Q46IM3, EC 6.3.2.1, 2.7.4.25
  (R)-pantoate + beta-alanine + ATP = (R)-pantothenate + AMP + diphosphate + H(+) [RHEA:10912]
  CMP + ATP = CDP + ADP [RHEA:11600]
  dCMP + ATP = dCDP + ADP [RHEA:25094]
  Location: Cytoplasm
  Function: Catalyzes the condensation of pantoate with beta-alanine in an ATP-dependent reaction via a pantoyl-adenylate intermediate.
  Function: Catalyzes the transfer of a phosphate group from ATP to either CMP or dCMP to form CDP or dCDP and ADP, respectively.
  Evidence for the pathway: by sequence model
